Pathway figure: Isoflavonoid biosynthetic pathway in legumes showing parallel processing of 5-reduced chalcones (left side) and 5-hydroxylated (right side) chalcones and isoflavones
Paper: Expression and functional characterization of a white clover isoflavone synthase in tobacco. Benjamin K. Franzmayr, et al. Ann Bot. 2012 Nov;110(6):1291-1301. PMC3478045, F1

Caption: Isoflavonoid biosynthetic pathway in legumes showing parallel processing of 5-reduced chalcones (left side) and 5-hydroxylated (right side) chalcones and isoflavones. Naringenin is the key branch point for producing isoflavonoids or other flavonoids such as flavonols, anthocyanins and condensed tannins. Enzymes and their abbreviations are labelled in italics; dashed arrows indicate several enzymatic reactions.
